Contributions of EV cargoes in inflammation in CVD
The role of extracellular vesicles in regulating local and systemic inflammation in cardiovascular disease. Lee Ohayon, et al. Pharmacol Res. ;170:105692-105692. PMC8338901, F2

EVs contain miRNA, proteins and lipids. ECs secrete miR-92-3p that induce angiogenesis on neighboring ECs via thrombospondin 1 which also increase proinflammatory signals []. miR-126 suppresses VCAM-1-VLA-4 binding, which reduces leukocytes adherence to ECs, resulting in lower leukocyte influx []. EC-derived EVs contain mir-199a which suppresses monocytes recruitment and inflammation via inhibition of the NF-κB signaling pathway (which includes TLR, IL-1R, MyD88, IRAK1/4, RAF6, TRAF6, IRAK1, IKKβ, IKKα, IKKγ, IkB, P65, P50, NF-κB) []. This could be a potential treatment to reduce inflammation after a CVD event []. miR-21-3p and miR-21-5p target cardiomyocytes and promote hypertrophy by inducing cell growth via inhibiting the PTEN signaling (which includes phosphoinositide (4,5) P2, phosphoinositide (3,4,5) P3, PDK1, AKT, and mTOR). Fibroblast cells release EVs that harbor miR-21-3p, miR-21-5p and exo-miR-21 []. Exo-miR-21 promotes inflammation via stimulating the NF-κB signaling in macrophages []. Thrombospondin activates CD36, which activates CD47 and Fas protein that encourage apoptosis and promotes secretion of damage-associated molecular pattern. Cardiomyocytes secrete miR-143 and miR-222 that are engulfed by ECs []. These two miRNAs regulate cell proliferation and differentiation and are associated with inflammation and MI pathogenesis. Platelet-derived extracellular vesicles that contain IL-1β and caspase-1 activates the inflammasome pathway in neutrophils []. IL-1β neutralization is a potential therapy to dampen inflammation in cardiovascular disease []. This figure was created with www.biorender.com.

Possible Homo sapiens genes, matched automatically to the figure's text: VCAM1, MYD88, IRAK1, TRAF6, FAS, CD47, CD36, MTOR, PDK1
Possible Mus musculus genes, matched automatically to the figure's text: Vcam1, Myd88, Irak1, Traf6, Fas, Cd47, Cd36, Mtor, Pdk1
